MNXR199421: reaction in the MetaNetX namespace

Reaction: CO2 + a 2-demethylmenaquinol = a 6-carboxy-2-demethylmenaquinol
Not balanced or not checked.
Compounds:
- CO2 (MNXM13; chebi:16526), CO2, charge 0, SMILES O=C=O
- a 2-demethylmenaquinol (MNXM731617; metacycM:Demethylmenaquinols), C15H15O2*, charge 0, SMILES [*]C/C(C)=C/CC1=CC(O)=C2C=CC=CC2=C1O
- a 6-carboxy-2-demethylmenaquinol (MNXM1562656; metacycM:6-carboxy-2-demethylmenaquinols), C16H14O4*, charge -1, SMILES [*]C/C(C)=C/CC1=CC(O)=C2C=CC(C(=O)[O-])=CC2=C1O
EC numbers: 4.1.1.M24

The same reaction in each source database:
- MetaCyc RXN-22601: a 6-carboxy-2-demethylmenaquinol + H+ => a 2-demethylmenaquinol + CO2
